LYP1 (SGD:S000005212)
GO-CAM causal activity model. Organism: Saccharomyces cerevisiae S288C.

Annotated activities:
- LYP1 has basic amino acid transmembrane transporter activity [PMID 10654085]
- LYP1 acts causally upstream of or within amino acid import across plasma membrane [PMID 40247776]
- LYP1 acts in basic amino acid transport [PMID 10654085]
Other statements:
- LYP1 (located in eisosome) [PMID 29402931]
- LYP1 (located in mitochondrion) [PMID 14576278]
- LYP1 (located in plasma membrane) [PMID 40247776]